Relations between molecules in a Homo sapiens pathway from INOH.
The pairs below are inferred automatically from reactions and complexes. Any citations are for those, not for the pair itself. Where INOH names a whole class, such as kinases, every member is listed, tested or not.

- Each of UDP-D-glucose, UDP-D-galactose is consumed under control of GALE.
- UDP-D-glucose is used to produce UDP-D-galactose.
- UDP-D-galactose is used to produce UDP-D-glucose.
- GALE controls production of UDP-D-galactose, UDP-D-glucose.

Genes (1): GALE
Small molecules (2): UDP-D-galactose; UDP-D-glucose

Pathway: UDP-D-glucose = UDP-D-galactose ( Galactose metabolism )